C4d Deposition after Allogeneic Renal Transplantation in Rats Is Involved in Initial Apoptotic Cell Clearance
C4d Deposition after Allogeneic Renal Transplantation in Rats Is Involved in Initial Apoptotic Cell Clearance. Stefan Reuter, et al. Cells. 2021 Dec;10(12):3499. PMC8700759, F5

Induced expression of genes involved in allorecognition signalling. Ingenuity Pathways Knowledge Base was used to display pathways containing multiple differently expressed genes. Significantly regulated genes after allogeneic transplantation compared to syngeneic transplantation were mapped with the allograft signalling pathway. The lines indicate the type of relationships. Solid lines indicate a direct and dotted lines an indirect interaction. Upregulated genes are highlighted in green.

Candidate Homo sapiens genes, from OCR of the figure and alias matching: APC, CD80, CD86, CD28, CD4, CD40, IFNG
Candidate Mus musculus genes, from OCR of the figure and alias matching: Apc, Cd80, Cd86, Cd28, Cd4, Cd40, Ifng, wal
